2-2-HYDROXYACYLSPHINGOSINE (cpd21847) in ModelSEED biochemistry

formula C20H39NO4R, charge 1; SMILES *C(=O)C(O)[NH2+][C@@H](CO)C(O)/C=C/CCCCCCCCCCCCC

Synonyms: a 2-(2-hydroxyacyl)sphingosine; a N-(2-hydroxyacyl)sphing-4-enine

MetaCyc 2-2-HYDROXYACYLSPHINGOSINE

Consumed in:
- UDP-galactose + 2-2-HYDROXYACYLSPHINGOSINE <=> UDP + H+ + 1-BETA-D-GALACTOSYL-2-2-HYDROXYACYLS (rxn17599, EC 2.4.1.45)
- 2-2-HYDROXYACYLSPHINGOSINE + UDP-D-galactopyranose <=> UDP + H+ + 1-BETA-D-GALACTOSYL-2-2-HYDROXYACYLS (rxn43588, EC 2.4.1.47)